# lactosylceramide 1,3-N-acetyl-beta-D-glucosaminyltransferase
EC 2.4.1.206
Class: Transferases > Glycosyltransferases > Hexosyltransferases
Systematic name: UDP-N-acetyl-alpha-D-glucosamine:beta-D-galactosyl-(1->4)-beta-D-glucosyl-(1<->1)-ceramide 3-beta-N-acetylglucosaminyltransferase (configuration-inverting)
Also called: LA2 synthase; beta1->3-N-acetylglucosaminyltransferase; uridine diphosphoacetylglucosamine-lactosylceramide beta-acetylglucosaminyltransferase; lactosylceramide beta-acetylglucosaminyltransferase; UDP-N-acetyl-D-glucosamine:D-galactosyl-1,4-beta-D-glucosylceramide beta-1,3-acetylglucosaminyltransferase; UDP-N-acetyl-D-glucosamine:beta-D-galactosyl-(1->4)-beta-D-glucosyl(1<->1)ceramide 3-beta-N-acetylglucosaminyltransferase; UDP-N-acetyl-D-glucosamine:beta-D-galactosyl-(1->4)-beta-D-glucosyl-(1<->1)-ceramide 3-beta-N-acetylglucosaminyltransferase

Reaction
- UDP-N-acetyl-alpha-D-glucosamine + beta-D-galactosyl-(1->4)-beta-D-glucosyl-(1<->1)-ceramide = UDP + N-acetyl-beta-D-glucosaminyl-(1->3)-beta-D-galactosyl-(1->4)-beta-D-glucosyl-(1<->1)-ceramide

Reactions in KEGG
- UDP-N-acetyl-D-glucosamine + Lactosylceramide <=> UDP + Lc3Cer (R05971)
- UDP-N-acetyl-alpha-D-glucosamine + Lactosylceramide <=> UDP + N-Acetyl-beta-D-glucosaminyl-(1->3)-beta-D-galactosyl-(1->4)-beta-D-glucosyl-(1<->1)-ceramide (R04493)

Substrates
- UDP-N-acetyl-alpha-D-glucosamine; beta-D-galactosyl-(1->4)-beta-D-glucosyl-(1<->1)-ceramide

Products
- UDP; N-acetyl-beta-D-glucosaminyl-(1->3)-beta-D-galactosyl-(1->4)-beta-D-glucosyl-(1<->1)-ceramide

Pathways
- Glycosphingolipid biosynthesis - lacto and neolacto series (map00601)
- Metabolic pathways (map01100)

Orthologs
- beta-1,3-N-acetylglucosaminyltransferase 5 (B3GNT5, K03766): human B3GNT5

History
- EC 2.4.1.206 created 1992

References
- Gottfries J et al. Glycolipids and glycosyltransferases in permanent cell lines established from human medulloblastomas. Biochim Biophys Acta 1081:253-61 (1991) PMID:1825612
- Holmes EH et al. Synthesis of type 1 and 2 lacto series glycolipid antigens in human colonic adenocarcinoma and derived cell lines is due to activation of a normally unexpressed beta 1----3N-acetylglucosaminyltransferase. J Biol Chem 262:15649-58 (1987) PMID:2960671
- Percy AK et al. Glycosphingolipid glycosyltransferases in human fetal brain. J Neurochem 56:1461-5 (1991) PMID:1901591
